MNXR151686: Enoyl CoA hydratase bacterial

Reaction: 2-methylpropenoyl-CoA + H2O = S 3 Hydroxyisobutyryl CoA
Not balanced or not checked.
EC numbers: 4.2.1.17 (enoyl-CoA hydratase)

The same reaction in each source database:
- BiGG ECOAH2c (Enoyl CoA hydratase bacterial): S  3 Hydroxyisobutyryl CoA C25H38N7O18P3S = H+ + H2O H2O + 2-Methylprop-2-enoyl-CoA
